A KEGG ortholog group

Diseases
- Cataract (H01202)

Functional classification
- KEGG Orthology (KO) > Brite Hierarchies > Protein families: signaling and cellular processes > Transporters
- Transporters > Other transporters > Aquaporins and small neutral solute transporters > Aquaporins

The ortholog described above: aquaporin-0
KEGG ortholog K09863
Symbol: AQP0, MIP

Genes in model organisms
- Homo sapiens (human): MIP
- Mus musculus (house mouse): Mip
- Rattus norvegicus (rat): Mip
- Danio rerio (zebrafish): mipa, mipb

Cross-references
- GO: 0015250
- TC: 1.A.8

References
- Gonen T et al. Aquaporin-0 membrane junctions reveal the structure of a closed water pore. Nature 429:193-7 (2004) doi:10.1038/nature02503
- Ishibashi K et al. Aquaporin water channels in mammals. Clin Exp Nephrol 13:107-17 (2009) doi:10.1007/s10157-008-0118-6
